Ligand: 852A
Type: synthetic organic

Targets:
- TLR7 [TLR7] (agonist; pEC50 5.6; human; PMID 23265901)
- TLR7 [Tlr7] (agonist; pEC50 5.2; mouse; PMID 23265901)